Organism: Escherichia coli K-12 MG1655
Source: RegulonDB 14.5
Regulator type: regulator
Targets: 3 genes (0 activated, 3 repressed, 0 both)
Sequences: binding site in capitals, flanks in lower case

Regulated transcription units and genes:
- cirA: cirA, ferric catecholate outer membrane transporter CirA
    repressor, site tatggaatgtTTaggttgaacc at 4.5 from the first gene; strong evidence (binding of purified proteins). PMID 24065131
- mutS: mutS, DNA mismatch repair protein MutS
    repressor, site ttacaacgaaAATAAAAAccatcacacc at -46.5 from the first gene; strong evidence (inferred from direct assay; inferred from expression pattern; site mutation). PMID 28794186
- oppA: oppA, oligopeptide ABC transporter periplasmic binding protein
    repressor, site ttaataccagTAATTATAAtgagggagtc at -24.0 from the first gene; weak evidence (human inference of function from sequence; dnase footprinting evidence; inferred from expression pattern; inferred from high throughput direct assay). PMID 36860088

Regulon: Hfq regulon
